EC 1.7.1.3: nitrate reductase (NADPH) (BRENDA) (part 1 of 2)
Synonyms: assimilatory NADPH-nitrate reductase, assimilatory NADPH:nitrate reductase, Assimilatory nitrate reductase, assimilatory reduced nicotinamide adenine dinucleotide phosphate-nitrate reductase, EC 1.6.6.3, NADPH-dependent nitrate reductase, NADPH-nitrate reductase, NADPH2:nitrate oxidoreductase, NADPH:nitrate reductase, NADPH:NR, NaR1, nit-3, nitrate reductase, nitrate reductase (NADPH), nitrate reductase (reduced nicotinamide adenine dinucleotide phosphate), NR, triphosphopyridine nucleotide-nitrate reductase
KEGG pathways: Microbial metabolism in diverse environments; Nitrogen metabolism
MetaCyc pathways: nitrate reduction II (assimilatory); nitrate reduction V (assimilatory)

Protein in Neurospora crassa: STA4 [Pan 1978]; wild type 146 [Nicholas 1954]; 5297a [Nason 1953]; studied in [Shiraishi 1998, Horner 1983, Ringel 2013b, Kalimuthu 2021]; nit-1 mutant [Savidov 1998]; wild-type STA4, nit-1 and nit-3 mutants [Tachiki 1983]; wild-type STA4, FGSC 358 and nit-1 mutant, FGSC 262 [Antoine 1974]; nit-3 (P08619) [Ringel 2013a]
Reaction and mechanism in Neurospora crassa: nitrite + NADP+ + H2O = nitrate + NADPH + H+ (multicenter redox enzyme. Ser920, Arg921 and Arg932 are suggested to be the key enzymes to investigate for a role in determining pyridine nucleotide specificity. Arg932 may be playing a role in binding the adenine ring of NADPH) [Shiraishi 1998]; nitrite + NADP+ + H2O = nitrate + NADPH + H+ (sulfhydryl groups may participate in the binding of the protein subunits) [Antoine 1974]
Natural substrates and products in Neurospora crassa: nitrate + NADPH -> nitrite + NADP+ + H2O (first step in the reduction of nitrate to ammonia, biosynthesis of amino acids and other nitrogen-containing cell constituents) [Pan 1978]; nitrate + NADPH -> nitrite + NADP+ + H2O [Nicholas 1954, Nason 1953, Shiraishi 1998, Horner 1983, Antoine 1974]; nitrate + NADPH -> nitrite + NADP+ + H2O (key enzyme in the assimilation path of nitrate to ammonium. Crude extracts possess endogenous NADPH regenerating systems capable of providing reducing equivalents for effective nitrate reduction in vitro) [Savidov 1998]; nitrate + NADPH -> nitrite + NADP+ + H2O (first step in nitrate assimilation) [Tachiki 1983]; nitrate + NADPH + H+ -> nitrite + NADP+ + H2O [Ringel 2013b]
Substrates and products in Neurospora crassa: nitrate + NADPH -> nitrite + NADP+ + H2O (4 activities: NADPH-nitrate reductase, FADH-nitrate reductase, reduced methyl viologen-nitrate reductase and NADPH-cytochrome c reductase) [Pan 1978, Horner 1983, Tachiki 1983]; nitrate + NADPH => nitrite + NADP+ + H2O (20-fold higher activity with NADPH than with NADH) [Nason 1953]; nitrate + NADH + H+ <=> nitrite + NAD+ + H2O [Shiraishi 1998]; nitrate + NADPH -> nitrite + NADP+ + H2O [Savidov 1998]; nitrate + NADPH -> nitrite + NADP+ + H2O (associated FAD-nitrate reductase and methylviologen-nitrate activity) [Antoine 1974]; nitrate + NADPH + H+ -> nitrite + NADP+ [Ringel 2013a]; NADPH-dependent cytochrome c reducing activity by the holo-enzyme is determined with FAD and NADPH spectroscopically at 550 nm and 340 nm. Apo-nitrate reductase has a marginally lower, about 10% reduced cytochrome c reducing activity, which correlates to its 15% reduced heme content [Ringel 2013b]; nitrate + NADPH + H+ -> nitrite + NADP+ + H2O [Kalimuthu 2021]; nitrate + reduced anthraquinone 2-sulfonate -> nitrite + anthraquinone 2-sulfonate [Kalimuthu 2021]; nitrate + reduced benzyl viologen -> nitrite + benzyl viologen [Kalimuthu 2021]
Cofactors in Neurospora crassa: cytochrome b557 (heme-iron, 2 mol per mol enzyme) [Pan 1978]; FAD (1 mol per subunit is assumed) [Pan 1978]; FAD (flavoprotein, prosthetic group) [Nason 1953]; FAD (stimulated by flavin) [Nason 1953]; FMN (to a lesser extent than FAD) [Nason 1953]; cytochrome a or b involved [Nason 1953]; FAD [Shiraishi 1998, Savidov 1998, Horner 1983, Antoine 1974, Kalimuthu 2021]; cytochrome b557 [Tachiki 1983, Antoine 1974]; heme (2 mol heme iron per mol enzyme protein) [Tachiki 1983]; FAD (involved in electron transfer from NADPH to the enzyme molybdenum center where reduction of nitrate to nitrite takes place) [Ringel 2013a]; heme (involved in electron transfer from NADPH to the enzyme molybdenum center where reduction of nitrate to nitrite takes place) [Ringel 2013a]; molybdenum cofactor (cofactor is necessary and sufficient to induce dimer formation. The molybdenum center of nitrate reductase reconstituted in vitro from apo-enzyme and cofactor shows an EPR spectrum identical to holo-enzyme. Insertion of this cofactor into the enzyme occurs independent from the insertion of any other NR redox cofactor) [Ringel 2013a]; NADPH [Ringel 2013a]; cytochrome c [Ringel 2013b]; FAD (the enzyme contains a a ferredoxin reductase-type FAD binding domain) [Ringel 2013b]; heme (enzyme heme binding is independent from Moco/MPT binding) [Ringel 2013b]; molybdenum cofactor (i.e Moco/MPT, binding of molybdenum cofactor to apo-nitrate reductase is independent from other prosthetic groups, molybdenum cofactor-dependent enzyme maturation, overview. Reconstitution of Moco-free nitrate reductase with various amounts of purified Moco carrier protein) [Ringel 2013b]; molybdopterin (i.e Moco/MPT, binding of molybdenum cofactor to apo-nitrate reductase is independent from other prosthetic groups, molybdenum cofactor-dependent enzyme maturation, overview. Reconstitution of Moco-free nitrate reductase with various amounts of purified Moco carrier protein) [Ringel 2013b]; NADPH (dependent on) [Ringel 2013b]; heme [Kalimuthu 2021]
Metals and ions in Neurospora crassa: Molybdenum (1 mol per mol protein) [Pan 1978]; Molybdenum (reactivation after cyanide inhibition) [Nicholas 1954]; Molybdenum [Shiraishi 1998, Savidov 1998, Horner 1983]; Molybdenum (1 mol per mol enzyme protein, activation of enzyme after urea treatment, little stimulation) [Tachiki 1983]; Fe2+ (heme) [Ringel 2013b]; Mo5+ (in the active site-bound molybdenum cofactor) [Ringel 2013b]; Molybdenum (a functional nitrate reductase can be generated that lacks both the FAD and heme cofactors leaving the Mo active site as the sole redox active centre) [Kalimuthu 2021]
Activators (+) in Neurospora crassa: o-phenanthroline (40% increase of activity at 2.5 mM) [Pan 1978]; enzyme can be reactivated by molybdenum and dithioerythritol [Tachiki 1983]
Inhibitors (-) in Neurospora crassa: 8-hydroxyquinoline (94% inhibition at 10 mM) [Pan 1978]; azide (96% inhibition at 5 mM) [Pan 1978]; cyanide [Pan 1978, Nason 1953]; EDTA [Pan 1978]; protection of inactivation by FAD and restorage by dithiothreitol [Pan 1978]; p-hydroxymercuribenzoate (reversed by sulfhydryl reagents) [Pan 1978]; Phenylglyoxal (in 0.1 M phosphate, pH 7.3, 4 mM, inactivation after 15 min to 40% and to 20% after 60 min) [Pan 1978]; cyanide (1-10 mM inhibits enzyme by 70-90%) [Nicholas 1954]; 8-hydroxyquinoline [Nason 1953]; azide [Nason 1953]; Cu2+ (inhibitory) [Nason 1953]; o-phenanthroline [Nason 1953]; p-chloromercuribenzoate (reversed by cysteine or glutathione) [Nason 1953]; potassium ethyl xanthate [Nason 1953]; Thiourea [Nason 1953]; NADPH (elevated concentrations) [Savidov 1998]; p-hydroxymercuribenzoate (at 0.1 mM complete inhibition) [Antoine 1974]
KM in Neurospora crassa: 0.013 mM for NADPH (wild type) [Shiraishi 1998]; 0.25 mM for NADPH (S920D mutant) [Shiraishi 1998]; 0.25 mM for NADPH (R932S mutant) [Shiraishi 1998]; 0.4 mM for NADH (S920D mutant) [Shiraishi 1998]; 2.3 mM for NADH (S920D/R932S double mutant) [Shiraishi 1998]; 2.6 mM for NADH (R932S mutant) [Shiraishi 1998]; 3 mM for NADH (wild type) [Shiraishi 1998]; 4.2 mM for NADPH (S920D/R932S double mutant) [Shiraishi 1998]; 0.022-0.05 mM for NADPH [Horner 1983]; 0.29 mM for nitrate [Horner 1983]; 0.29 mM for nitrate (pH 7.2, temperature not specified in the publication) [Ringel 2013a]; Michaelis-Menten kinetics, holo-enzyme [Ringel 2013b]; 0.25 mM for nitrate (recombinant holo-enzyme, pH 7.5, temperature not specified in the publication) [Ringel 2013b]
kcat in Neurospora crassa: 18 s-1 for NADPH (R920D/R932S double mutant) [Shiraishi 1998]; 180 s-1 for NADPH (S920D mutant) [Shiraishi 1998]; 275 s-1 for NADH (R932S mutant) [Shiraishi 1998]; 290 s-1 for NADH (wild type) [Shiraishi 1998]; 450 s-1 for NADPH (R932S mutant) [Shiraishi 1998]; 590 s-1 for NADH (R920D/R932S double mutant) [Shiraishi 1998]; 1400 s-1 for NADPH (wild type) [Shiraishi 1998]; 1700 s-1 for NADH (S920D mutant) [Shiraishi 1998]
Specific activity in Neurospora crassa: one unit is defined as that amount of enzyme which results in the formation of 0.000001 mM of nitrite [Nason 1953]; 0.063 µmol/min/mg (nit-1 mutant) [Horner 1983]; 1.24 µmol/min/mg (wild-type) [Horner 1983]; 8.55 µmol/min/mg [Antoine 1974]; 1.24 µmol/min/mg (pH 7.2, temperature not specified in the publication) [Ringel 2013a]; 4.32 µmol/min/mg (purified recombinant holo-enzyme, substrate nitrate, pH 7.5, temperature not specified in the publication) [Ringel 2013b]
Function in Neurospora crassa: active site formation of eukaryotic nitrate reductase is an autonomous process intrinsically tied to nitrate reductase dimerization, molybdenum cofactor-dependent enzyme maturation, overview [Ringel 2013b]; metabolism (catalytic voltammetry of enzyme variants on a modified Au electrode with the electrochemically reduced forms of benzyl viologen and anthraquinone sulfonate as artificial electron donors. The biopolymer chitosan entraps nitrate reductase on the electrode noncovalently. Both an enzyme form lacking the FAD cofactor and one lacking both the FAD and heme cofactors show catalytic nitrate reductase activity, removal of the heme cofactor results in a more significant effect on the rate of nitrate reduction) [Kalimuthu 2021]
Source tissue in Neurospora crassa: mycelium [Pan 1978, Nason 1953, Savidov 1998, Tachiki 1983]
Variants in Neurospora crassa: several mutations of recombinant cyt b reductase fragment of nitrate reductase in the region Ser920, Arg921 and Arg932 are created. Conversion from NADPH-specific to virtually NADH-specific cyt b reductase fragment of nitrate reductase [Shiraishi 1998]; R921S (little impact on NADPH and NADH activity, no importance for pyridine nucleotide specificity) [Shiraishi 1998]; R921T (little impact on NADPH and NADH activity, no importance for pyridine nucleotide specificity) [Shiraishi 1998]; R932Q (1/4 wild type NADPH activity is retained, twice as much NADH activity is present as compared to wild type) [Shiraishi 1998]; R932S (1/10 wild type NADPH activity is retained, 2/3 of wild type NADH activity) [Shiraishi 1998]; S920D (important for the enzyme's interaction with the pyridine nucleotide substrates. Mutant retains ~2% of the NADPH activity of the wild type while it has an increased NADH activity, ~15% higher. It is concluded that Ser920 is a ligand involved in binding the 2' phosphate of NADPH in the wild type enzyme) [Shiraishi 1998]; S920D/R932S (greatest decrease in NADPH activity of all created mutants, shows that Arg932 is a residue interacting with the pyridine nucleotide coenzyme electron donors and that Ser920 and Arg932 have effects on substrate binding and catalytic activity. Both residues may be ligands to the 2' phosphate of NADPH in the wild type cyt b reductase fragment of nitrate reductase) [Shiraishi 1998]; nit-1 mutant, suggested to produce the complete apoenzyme [Horner 1983]; nit-1 mutant: lacks all activities except FAD-dependent NADPH:cytochrome c reductase activity,nit-2 mutant: reduced FAD:- and reduced methyl viologen:nitrate reductase activities but lacks the other two activities [Tachiki 1983]; nit-3 mutant (FGSC 262): reduced FAD-nitrate reductase and reduced methylviologen-nitrate reductase activities [Antoine 1974]; G811V (site-directed mutagenesis, an FAD-binding mutant) [Ringel 2013b]; H654A/H677A (site-directed mutagenesis, CD spectroscopy shows no negative effects of the introduced mutations on protein secondary structure in comparison to the wild-type protein, but the mutant contains no heme, while the FAD binding ability is not significantly disturbed) [Ringel 2013b]; R778E (site-directed mutagenesis, an FAD-binding mutant. The mutant binds essentially the same amount of Moco as does the wild type protein) [Ringel 2013b]; Y780A (site-directed mutagenesis, an FAD-binding mutant) [Ringel 2013b]
Subunits in Neurospora crassa: dimer (1 * 130000 + 1 * 115000, SDS-PAGE, homodimer of 2 * 150000 suggested) [Pan 1978]; dimer (monodimer, 2 * 145000) [Horner 1983]; nit-1 mutant enzyme is the apoprotein of nitrate reductase [Horner 1983, Tachiki 1983]; dimer (2 * 97000: nit-3 enzyme, 2 * 132000, wild-type) [Tachiki 1983]; aggregate of two different polypeptide chains: one responsible for transport of electrons fom NADPH to FAD or cytochrome c, nit-1 enzyme. The other transfers electrons from FAD via molybdenum to nitrate, nit-3 enzyme [Tachiki 1983]; at least 2 subunits suggested [Antoine 1974]; dimer (in presence of molybdenum cofactor, enzyme forms a dimer, gel filtration, sedimentation velocity analysis) [Ringel 2013a]; homodimer (holo-enzyme, determination with SDS-PAGE, gel filtration and analytical ultracentrifugation. The enzyme has a largely hydrophobic dimer interface) [Ringel 2013b]; the apo-enzyme dissociates completely into monomers, the ratio between monomeric and dimeric apo-NR does not change significantly upon a 20fold dilution. Active site formation of eukaryotic nitrate reductase is an autonomous process intrinsically tied to nitrate reductase dimerization, molybdenum cofactor-dependent enzyme maturation, overview. Enzyme domain structure, overview [Ringel 2013b]
Molecular weight in Neurospora crassa: 115000 Da (1 * 130000 + 1 * 115000, SDS-PAGE, homodimer of 2 * 150000 suggested) [Pan 1978]; 130000 Da (1 * 130000 + 1 * 115000, SDS-PAGE, homodimer of 2 * 150000 suggested) [Pan 1978]; 150000 Da (1 * 130000 + 1 * 115000, SDS-PAGE, homodimer of 2 * 150000 suggested) [Pan 1978]; 230000 Da (sucrose density gradient, gel filtration) [Pan 1978]; 145000 Da (monodimer, 2 * 145000) [Horner 1983]; 290000 Da [Horner 1983]; 132000 Da (2 * 97000: nit-3 enzyme, 2 * 132000, wild-type) [Tachiki 1983]; 204000 Da (nit-3 enzyme, gel filtration) [Tachiki 1983]; 272000 Da (wild-type, gel filtration) [Tachiki 1983]; 235000 Da (sucrose density gradient centrifugation, gel filtration) [Antoine 1974]; gel filtration and analytical ultracentrifugation [Ringel 2013b]
pH optimum in Neurospora crassa: 7 [Nason 1953]; 6 (wild type after his-tag is removed) [Shiraishi 1998]; 7 (his-tagged wild type) [Shiraishi 1998]; 7.2 (assay at) [Savidov 1998, Ringel 2013b]; 7.3 (assay at) [Horner 1983]; optima of associated activities [Antoine 1974]
pH range in Neurospora crassa: 6-9 [Nason 1953]
Temperature optimum in Neurospora crassa: 23-28 °C (assay at) [Nason 1953]; 25 °C [Shiraishi 1998, Horner 1983]; 28 °C (assay at) [Savidov 1998]
Thermal stability in Neurospora crassa: 40 °C (fraction V, pH 7.0, 50% loss of activity within 5 min) [Nason 1953]; 50 °C (fraction V, pH 7.0, loses all of its activity in 5 min) [Nason 1953]; 40 °C (less than 50% loss of activity in 60 min for wild type and S920D mutant) [Shiraishi 1998]; 10 °C (quite stable for at least 24 h) [Savidov 1998]; 49 °C (50% loss of activity after 1.5 min) [Horner 1983]; 60 °C (labile, loss of acitvity after 2 min) [Antoine 1974]
Stability in Neurospora crassa: glutathione stabilizes the enzyme at 1 mM, cysteine as well but not as effective [Nicholas 1954]
Storage in Neurospora crassa: -10°C, 50 mM sodium phosphate, pH 6.9, 30% glycerol, 0.5 mM EDTA, 0.5 mM dithiothreitol, 0.5 mM phenylmethylsulfonylfluoride, 0.1 mM FAD, stable for at least 6 months [Pan 1978]; -15°C, fraction II, most stable, optimal pH: 7.0, 10-20% loss of activity after a month [Nason 1953]; -15°C, fraction IV, one week, loses about half of its activity [Nason 1953]; -15°C, fraction V, quite unstable, overnight, loses at least half of its activity [Nason 1953]; 4°C or -15°C, fraction III, overnight, 50% loss of activity [Nason 1953]; -80°C, 25 mM Mops, 0.1 mM EDTA, pH 7.2 [Shiraishi 1998]; -80°C, extract, 6 months, without loss of activity [Savidov 1998]; -10°C, 0.1 M sodium phosphate buffer, pH 7.3, 0.17 M NaCl, 1 mM dithiothreitol, 5 m M EDTA, 0.5 mM PMSF, 1%ethanol, 30% glycerol [Horner 1983]; 5°C, urea-treated, 0.1 M potassium phosphate buffer, pH 7.3, 5 mM EDTA, 2 mM dithioerythritol, 0.5 mg/ml or more bovine serum albumin, stable for 18 h without loss of activity [Tachiki 1983]; -20°C, stable for 6 months or longer, 5% loss of activity [Antoine 1974]
Organic solvents in Neurospora crassa: Ethanol (mild denaturation) [Pan 1978]
Cloning in Neurospora crassa: wild-type and mutants are expressed in Escherichia coli JM109(DE3)pLysS [Shiraishi 1998]; sequence comparisons, recombinant enzyme expression of wild-type and mutant enzymes in Escherichia coli strains TP1000, RK5206, and RK5204 [Ringel 2013b]; expression in Escherichia coli [Kalimuthu 2021]
Purification in Neurospora crassa: streptomycin sulfate and ammonium sulfate precipitation, ion-exchange, gel filtration, isoelectric focusing, FAD-affinity [Pan 1978]; ammonium sulfate precipitation [Nicholas 1954, Nason 1953]; metal-chelate affinity chromatography for his-tagged proteins, ammonium sulfate fractionation, affinity chromatography [Shiraishi 1998]; gel filtration [Savidov 1998]; protamine sulfate and ammonium sulfate precipitation, hemoglobin-Sepharose column, Bio-Gel A, FAD-Sepharose affinity column. proteolysis during extensive purification [Horner 1983]; partially purification of wild-type and nit-3 mutant by streptomycin sulfate precipitation and ammonium sulfate fractionation, of nit-1 mutant by protamine sulfate fractionation, ammonium sulfate precipitation and gel filtration [Tachiki 1983]; partially purified [Antoine 1974]; recombinant enzyme from Escherichia coli strains TP1000, RK5206, and RK5204 by a two-step affinity purification [Ringel 2013b]
Names used in Neurospora crassa: nit-3 [Ringel 2013a]; nitrate reductase [NADPH] [Ringel 2013b]

Protein in Aspergillus nidulans: biA-1 [MacDonald 1974]; bi-1 a, translocation-free biotin auxotroph [McDonald 1974]; IFO No. 6083 [Minagawa 1982]; biA1, biotin-requiring [Cooley 1985]; studied in [Downey 1973, Downey 1971]; gene niaD, several strains [Takasaki 2004]
Reaction and mechanism in Aspergillus nidulans: nitrite + NADP+ + H2O = nitrate + NADPH + H+ (random order rapid-equilibrium mechanism, two functional parts: 1. heat labile, FAD and haemoprotein containing, binds NADPH and transfers electrons from NADPH via FAD and perhaps cytochrome b to acceptors such as cytochrome c, 2. heat stable, molybdenum containing, accepts electrons from reduced viologen dyes and transfers them to nitrate) [McDonald 1974]
Natural substrates and products in Aspergillus nidulans: nitrate + NADPH -> nitrite + NADP+ + H2O [MacDonald 1974, McDonald 1974, Minagawa 1982, Cooley 1985, Downey 1973, Downey 1971]; nitrate + NADPH -> nitrite + NADP+ (enzyme is essential for reduction of nitrate to ammonia, under oxic conditions the enzyme is involved in nitrate assimilation, under anoxic conditions the enzyme is used for dissimilatory nitrate reduction, transcription regulation mechanism via ammonium, nitrate, and O2 concentrations, overview) [Takasaki 2004]
Substrates and products in Aspergillus nidulans: nitrate + NADPH -> nitrite + NADP+ + H2O (some mutants use hypoxanthine as nitrogen source, 4.5-S cytochrome-c reductase activity) [MacDonald 1974]; chlorate + NADPH -> chlorite + NADP+ (lower affinity than to nitrate, appears to be toxic or its product) [McDonald 1974]; ferricytochrome c + NADPH + H+ <=> ferrocytochrome c + NADP+ + H2O [McDonald 1974]; nitrate + NADPH -> nitrite + NADP+ + H2O (two associated activities: cytochrome c reductase and reduced viologen dye:nitrate reductase) [McDonald 1974]; nitrate + NADPH -> nitrite + NADP+ + H2O (4 activities: NADPH-nitrate reductase, FADH-nitrate reductase, reduced methyl viologen-nitrate reductase and NADPH-cytochrome c reductase) [Minagawa 1982]; nitrate + NADPH -> nitrite + NADP+ + H2O (catalyzes the NADPH-linked reduction of ferricyanide and 2,6-dichlorophenolindophenol, chlorate- and bromate-dependent NADPH oxidation, and FMNH-linked nitrate reduction) [Minagawa 1982]; nitrate + NADPH -> nitrite + NADP+ [Takasaki 2004]
Cofactors in Aspergillus nidulans: FAD (stimulated by flavin) [McDonald 1974]; heme [McDonald 1974, Downey 1971]; cytochrome b557 (involved in intracellular electron transport from NADPH to nitrate) [Minagawa 1982]; FAD (contains 5.91-7.78 nmol FAD per mg of protein, activation of NADPH-nitrate reductase activity) [Minagawa 1982]; FAD (molybdoflavoprotein) [Minagawa 1982, Downey 1973]; NADH: no effect, presence of protoheme IX [Minagawa 1982]; FAD (indispensible role in nitrate reductase complex) [Downey 1973]; FAD (1 mol per mol of enzyme) [Downey 1971]; NADPH [Takasaki 2004]
Metals and ions in Aspergillus nidulans: Molybdenum (molybdenum containing cofactor) [MacDonald 1974]; Molybdenum [McDonald 1974]; phosphate (stimulates, required for maximal activity) [McDonald 1974]; Molybdenum (molybdoflavoprotein) [Minagawa 1982, Downey 1973]; Molybdenum (part of cofactor) [Cooley 1985]
Activators (+) in Aspergillus nidulans: FAD (activates 10fold by addition of 0.004 mM, stabilizes against heat inactivation) [Minagawa 1982]; exogenous nitrate induces the enzyme expression, can be repressed by ammonium under aerobic conditions, but not under anaerobic conditions, promotor activity study [Takasaki 2004]
Inhibitors (-) in Aspergillus nidulans: 8-hydroxyquinoline (pH 7.5, 20% inhibition at 0.1 mM) [McDonald 1974]; azide (pH 7.5, 90% inhibition at 0.01 mM) [McDonald 1974]; cyanide (pH 7.5, 100% inhibition at 0.01 mM) [McDonald 1974]; iodoacetamide (pH 7.5, 40% inhibition at 1 mM) [McDonald 1974]; cysteine or dithiothreitol relieve or prevent inhibition. Not inhibited by urea, glutamic acid, aspartic acid and ammonia at 10 mM [McDonald 1974]; NADP+ (inhibits NADPH oxidation, non-competitive with respect to nitrate) [McDonald 1974]; nitrite (competitive with respect to nitrate and non-competitive to NADPH) [McDonald 1974]; p-hydroxymercuribenzoate (pH 7.5, 85% inhibition at 0.001 mM) [McDonald 1974]; phenanthroline hydrate (pH 7.5, 1:10, 20% inhibition at 0.1 mM) [McDonald 1974]; potassium chlorate (pH 7.5, slight, 20% inhibition at 5 mM) [McDonald 1974]; Sodium nitrite (pH 7.5, slight, 50% inhibition at 5 mM) [McDonald 1974]; azide [Minagawa 1982]; cyanide (99% inhibition at 10 mM) [Minagawa 1982]; p-chloromercuribenzoate (reversion of the inhibition by addition of reduced glutathione) [Minagawa 1982]; cyanide [Downey 1971]; p-chloromercuribenzoate [Downey 1971]; exogenous ammonium represses enzyme expression under oxic conditions in presence or absence of nitrate, while under anoxic conditions the enzyme is expressed even in the presence of ammonium, promotor activity study [Takasaki 2004]
Ki in Aspergillus nidulans: 0.04-0.048 mM for NADP+ (NADPH as substrate in saturating and non-saturating concentrations, competitive) [McDonald 1974]; 0.065 mM for NADP+ (nitrate as substrate in non-saturating concentrations, non-competitive) [McDonald 1974]; 0.15 mM for nitrite (NADPH as substrate in non-saturation concentration, non-competitive) [McDonald 1974]; 0.18 mM for nitrite (nitrate as substrate in saturating and non-saturating concentrations, competitive) [McDonald 1974]
KM in Aspergillus nidulans: 0.009 mM for NADPH (+ nitrate, pH 6.5 and + cytochrome c, pH 7.5) [McDonald 1974]; 0.01 mM for NADPH (+ nitrate, pH 7.5) [McDonald 1974]; 0.015 mM for NADPH (+ cytochrome c, pH 8.5) [McDonald 1974]; 0.024 mM for cytochrome c (cosubstrate NADPH, pH 8.5) [McDonald 1974]; 0.029 mM for cytochrome c (cosubstrate NADPH, pH 7.5) [McDonald 1974]; 0.06 mM for nitrate (cosubstrate NADPH, pH 7.5) [McDonald 1974]; 0.08 mM for nitrate (cosubstrate NADPH, pH 6.5) [McDonald 1974]; 0.045 mM for NADPH (+ nitrate) [Minagawa 1982]; 0.2 mM for nitrate (cosubstrate NADPH) [Minagawa 1982]; 2.5 mM for FADH2 (+ nitrate) [Minagawa 1982]; 3 mM for FMNH2 (+ nitrate) [Minagawa 1982]
Specific activity in Aspergillus nidulans: 0.004-0.074 µmol/min/mg (various temperature-sensitive mutants) [MacDonald 1974]; 0.074 µmol/min/mg (wild type) [MacDonald 1974]; 2.5 µmol/min/mg [McDonald 1974]; 4-16.1 µmol/min/mg (at different stages of purification) [McDonald 1974]; 15.5 µmol/min/mg [Minagawa 1982]; 16 µmol/min/mg [Downey 1971]; 0.0001 µmol/min/mg (below, wild-type enzyme, aerobic conditions, presence of ammonium) [Takasaki 2004]; 0.0001 µmol/min/mg (below, wild-type enzyme, aerobic conditions, presence of nitrate and ammonium) [Takasaki 2004]; 0.012 µmol/min/mg (wild-type enzyme, anaerobic conditions, presence of ammonium) [Takasaki 2004]; 0.013 µmol/min/mg (wild-type enzyme, aerobic conditions, presence of nitrate) [Takasaki 2004]; 0.018 µmol/min/mg (wild-type enzyme, anaerobic conditions, presence of nitrate) [Takasaki 2004]; 0.019 µmol/min/mg (wild-type enzyme, anaerobic conditions, presence of nitrate and ammonium) [Takasaki 2004]
Source tissue in Aspergillus nidulans: mycelium [Cooley 1985, Downey 1971]
Variants in Aspergillus nidulans: studies of temperature-sensitive mutations, niaD gene: mutation leads to loss of a 4.5-S cytochrome-c reductase activity, which is a subunit of nitrate reductase. It is suggested that neither the product of the cnxE nor the cnyF genes form part of the nitrate reductase molecule, but some catalytic role in cofactor formation, niaD and cnxH seem to be structural genes [MacDonald 1974]; different structural gene (niaD) and cofactor gene (cnx) mutants are analyzed concerning their flavin and molybdenum content [Downey 1973]; construction of null-mutants of gene niaD [Takasaki 2004]
Subunits in Aspergillus nidulans: multimer [MacDonald 1974, Downey 1973]; tetramer (2 * 59000 + 2 * 38000, SDS-PAGE, after heat-treatment all polypeptide chains are 59 kDa) [Minagawa 1982]; dimer (2 * 91000, homodimer, SDS-PAGE, smaller bands are caused by proteolytic cleavage) [Cooley 1985]
Molecular weight in Aspergillus nidulans: 180000-200000 Da (sucrose density gradient, gel-filtration) [McDonald 1974]; 38000 Da (2 * 59000 + 2 * 38000, SDS-PAGE, after heat-treatment all polypeptide chains are 59 kDa) [Minagawa 1982]; 59000 Da (2 * 59000 + 2 * 38000, SDS-PAGE, after heat-treatment all polypeptide chains are 59 kDa) [Minagawa 1982]; 180000 Da (gel filtration, sucrose density gradient) [Minagawa 1982]; 91000 Da (2 * 91000, homodimer, SDS-PAGE, smaller bands are caused by proteolytic cleavage) [Cooley 1985]; 180000 Da [Cooley 1985]; 197000 Da (gel filtration) [Downey 1971]
pH optimum in Aspergillus nidulans: 7.5 (assay at) [McDonald 1974]; 7.5-8 [McDonald 1974]; 7-8 [Minagawa 1982]; 7.4 (assay at) [Minagawa 1982]
Temperature optimum in Aspergillus nidulans: 25 °C (assay at) [McDonald 1974, Downey 1971]; 30 °C (assay at) [Minagawa 1982]
Thermal stability in Aspergillus nidulans: 25 °C (wild-type half-life: 120 min) [MacDonald 1974]; 30 °C (wild-type half-life: 66 min) [MacDonald 1974]; 35 °C (wild-type half-life: 18.8 min, various temperature sensitive mutant strains: 3.8-18.7 min) [MacDonald 1974]; 37 °C (wild-type half-life: 14.5 min) [MacDonald 1974]; 37 °C (absence of FAD, rapid loss of activity, decreases to 50% in less than 20 min) [Minagawa 1982]; half-life: 36 h [Downey 1971]; 25 °C (half-life: 12 h) [Downey 1971]; 37 °C (half-life: 20 min) [Downey 1971]; 47 °C (half-life: 30 sec) [Downey 1971]
Storage in Aspergillus nidulans: 4°C, half life of 3-5 days [McDonald 1974]; -80°C, 0.02 mM FAD, several months with only slight loss of the activity [Minagawa 1982]
Cloning in Aspergillus nidulans: construction of a fusion gene comprising gene the promotor of gene niaD and the Escherichia coli beta-glucuronidase gene, i.e. GUS, for analysis of promotor activity in Aspergillus nidulans [Takasaki 2004]
Purification in Aspergillus nidulans: ion-exchange, ammonium sulfate precipitation, gel filtration [McDonald 1974]; ammonium slufate precipitation, ion-exchange, gel filtration, hydroxylapatite column. FAD and EDTA essential in all buffers during purification [Minagawa 1982]; quick purification by immunoprecipitation with monospecific anti-nitrate reductase serum, stabilization during purification and protection of proteolytic cleavage by addition of phenylmethylsulphonyl fluoride [Cooley 1985]; salt fractionation, gel filtration , ion-exchange [Downey 1971]
Names used in Aspergillus nidulans: nitrate reductase [Takasaki 2004]

References:
[MacDonald 1974] MacDonald, D.W.; Cove, D.J. Studies on temperature-sensitive mutants affecting the assimilatory nitrate reductase of Aspergillus nidulans (1974), Eur. J. Biochem., 47, 107-110.
[McDonald 1974] McDonald, D.W.; Coddington, A. Properties of the assimilatory nitrate reductase from Aspergillus nidulans (1974), Eur. J. Biochem., 46, 169-178.
[Pan 1978] Pan, S.S.; Nason, A. Purification and characterization of homogeneous assimilatory reduced nicotinamide adenine dinucleotide phosphate-nitrate reductase from Neurospora crassa (1978), Biochim. Biophys. Acta, 523, 297-313.
[Minagawa 1982] Minagawa, N.; Yoshimoto, A. Purification and characterization of the assimilatory NADPH-nitrate reductase of Aspergillus nidulans (1982), J. Biochem., 91, 761-774.
[Cooley 1985] Cooley, R.N.; Tomsett, A.B. Determination of the subunit size of NADPH-nitrate reductase from Aspergillus nidulans (1985), Biochim. Biophys. Acta, 831, 89-93.
[Downey 1973] Downey, R.J. The role of molybdenum in formation of the NADPH-nitrate reductase by Aspergillus nidulans (1973), Biochem. Biophys. Res. Commun., 50, 920-925.
[Nicholas 1954] Nicholas, D.J.D.; Nason, A. Molybdenum and nitrate reductase. II. Molybdenum as a constituent of nitrate reductase (1954), J. Biol. Chem., 207, 353-360.
[Nason 1953] Nason, A.; Evans, H.J. Triphosphopyridine nucleotide-nitrate reductase in Neurospora (1953), J. Biol. Chem., 202, 655-673.
[Shiraishi 1998] Shiraishi, N.; Croy, C.; Kaur, J.; Campbell, W.H. Engineering of pyridine nucleotide specificity of nitrate reductase: mutagenesis of recombinant cytochrome b reductase fragment of Neurospora crassa NADPH:nitrate reductase (1998), Arch. Biochem. Biophys., 358, 104-115.
[Savidov 1998] Savidov, N.A.; Alikulov, Z.A.; Lips, S.H. Identification of an endogenous NADPH-regenerating system coupled to nitrate reduction in vitro in plant and fungal crude extracts (1998), Plant Sci., 133, 33-45.
[Horner 1983] Horner, R.D. Purification and comparison of nit-1 and wild-type NADPH:nitrate reductases of Neurospora crassa (1983), Biochim. Biophys. Acta, 744, 7-15.
[Downey 1971] Downey, R.J. Characterization of the reduced nicotinamide adenine dinucleotide phosphate-nitrate reductase of Aspergillus nidulans (1971), J. Bacteriol., 105, 759-768.
[Tachiki 1983] Tachiki, T.; Nason, A. Preparation and proterties of apoenzyme of nitrate reductases from wild-type and nit-3 mutant of Neurospora crassa (1983), Biochim. Biophys. Acta, 744, 16-22.
[Antoine 1974] Antoine, A.D. Purification and properties of the nitrate reductase isolated from Neurospora crassa mutant nit-3. Kinetics, molecular weight determination, and cytochrome involvement (1974), Biochemistry, 13, 2289-2294.
[Takasaki 2004] Takasaki, K.; Shoun, H.; Nakamura, A.; Hoshino, T.; Takaya, N. Unusual transcription regulation of the niaD gene under anaeobic conditions supporting fungal ammonia fermentation (2004), Biosci. Biotechnol. Biochem., 68, 978-980.
[Ringel 2013a] Ringel, P.; Krausze, J.; Van Heuvel, J.; Curth, U.; Pierik, A.; Herzog, S.; Mendel, R.; Kruse, T. Biochemical characterization of molybdenum cofactor-free nitrate reductase from Neurospora crassa (2013), J. Biol. Chem., 288, 14657-14671.
[Ringel 2013b] Ringel, P.; Krausze, J.; Van Heuvel, J.; Curth, U.; Pierik, A.; Herzog, S.; Mendel, R.; Kruse, T. Biochemical characterization of molybdenum cofactor-free nitrate reductase from Neurospora crassa (2013), J. Biol. Chem., 288, 14657-14671 .
[Kalimuthu 2021] Kalimuthu, P.; Kruse, T.; Bernhardt, P. Deconstructing the electron transfer chain in a complex molybdoenzyme Assimilatory nitrate reductase from Neurospora crassa (2021), Biochim. Biophys. Acta Bioenerg., 1862, 148358 .